Text mining of the figure suggests these Homo sapiens genes: BRCA1, MRE11, RAD50, ATM, PALB2, RAD51, BRCA2

Caption: HR pathway activated by DSBs. After DSB occurs, ATM is recruited by the MRN complex (MRE11, RAD51, and NBS1) at the DSB site, and phosphorylated. A complex of BRCA1-PALB2-BRCA2 translocate to the cell nucleus and binds to RAD51.
Paper: Molecular Characterization of BRCA1 c.5339T>C Missense Mutation in DNA Damage Response of Triple-Negative Breast Cancer. Jeong Dong Lee, et al. Cancers (Basel). 2022 May;14(10):2405. PMC9139203, F1
Pathway figure: Molecular Characterization of BRCA1 c.5339T>C Missense Mutation in DNA Damage Response of Triple-Negative Breast Cancer
